Pathway figure: Caffeine, theanine and catechin biosynthetic pathways in plants, and expression patterns of genes related to quality metabolites in ‘Xiaoxueya’ leaves
Paper: Dissection of Chemical Composition and Associated Gene Expression in the Pigment-Deficient Tea Cultivar ‘Xiaoxueya’ Reveals an Albino Phenotype and Metabolite Formation. Na-Na Li, et al. Front Plant Sci. 2019;10:1543. PMC6890721, F4
Automatic matches of the figure's words to Homo sapiens gene names (unchecked): GAD2, AIDA, CS, F2, XDH, GC

Caption: Caffeine, theanine and catechin biosynthetic pathways in plants, and expression patterns of genes related to quality metabolites in ‘Xiaoxueya’ leaves. (A) Genes involved in the caffeine metabolic pathway. (B) Genes involved in the theanine biosynthetic pathway. (C) Genes involved in the catechin biosynthetic pathway. Genes used for expression analysis are shown in red. The heat maps were generated using the mean of three replicates and MeV software. The blue-white-red schemes are labelled above the heat map. Red and blue represent relatively high and low expression levels, respectively, compared to those shown in white. Asterisks (*) indicate significant differences (p value ≤ 0.05) and |log2FoldChange| ≥ 1 between the values from the sample and third leaf.
